carotenoid cleavage

Organisms with evidence: Arabidopsis thaliana, Oryza sativa, Bixa orellana, Crocus sativus, Oryza sativa
Source: PlantCyc 17.0

Identifier: PWY-6806
Pathway class: Terpenoid Degradation; Metabolic Clusters
Linked pathways: all-trans-lycopene -> superpathway of carotenoid biosynthesis in plants; violaxanthin -> superpathway of carotenoid biosynthesis in plants; zeaxanthin -> superpathway of carotenoid biosynthesis in plants; lutein -> superpathway of carotenoid biosynthesis in plants; β-carotene -> superpathway of carotenoid biosynthesis in plants; bixin aldehyde -> bixin biosynthesis; crocetin dialdehyde -> crocetin biosynthesis
Expected taxonomic range: Cyanobacteriota; Opisthokonta; Rhodophyta; Viridiplantae
References: PMID 11316814, 19120446, 15342640, 12509521, 12829782, 11532178

Summary:
Carotenoid cleavage dioxygenases (CCD) catalyze the oxidative cleavage of C-C double-bonds in carotenoids forming apocarotenoids [PMID 16616608, 20670614]. Apocarotenoids is a diverse class of compounds that play important physiological roles. For example, vitamin A (retinol and retinal) is required for vision in animals, abscisic acid is required for seed development in plants, and many small volatile aroma compounds such as beta-ionone give the characteristic of fruits and flowers. Some CCDs recognize specific carotenoid substrates, whereas others act upon a broad range of substrates. Some cleave specific double bonds while others can cleave double bonds at different positions. So far the best characterized plant CCDs include CCD1, CCD4, CCD7, CCD8, ZCD and LCD. CCD1 and CCD4 have been isolated from a number of plant species [PMID 11316814, 19264332, 15584954, 19120446, 18611853]. They generally show promiscuity in choice of substrates. For example, the rice CCD1, like the Arabidopsis CCD1, cleaves both linear and cyclic carotenoids at the 9,10 and 9',10' positions. In addition, the rice CCD1 also cleaves 5',6' and 7',8' double bonds in combination with cleavage at the 9,10 double bond [PMID 19120446]. The Arabidopsis CCD7 catalyzes a specific asymmetric 9,10-cleavage of beta-carotene to produce beta-ionone (C13) and 10'-apo-beta-carotenal (C27) [PMID 15342640]. 10'-apo-beta-carotenal is further cleaved by CCD8 [PMID 15342640]. ZCD from Crocus sativus is a zeaxanthin-specific CCD that cleaves 7,8(7',8') double bonds [PMID 12509521]. LCD from Bixa orellana is a lycopene-specific CCD that recognizes 5,6(5',6') double bonds [PMID 12829782]. Besides CCDs, Nine-cis-epoxy-carotenoid dioxygenases (NCEDs) is another enzyme class that catalyzes the oxidative cleavage of carotenoids. They specifically cleave the 11,12(11',12') double bond of 9-cis-violaxanthin or 9-cis-neoxanthin which leads to the synthesis of abscisic acid in plants [PMID 11532178].

Reactions in order:
1. β-carotene + dioxygen => all-trans-10'-apo-β-carotenal + β-ionone (EC 1.13.11.71)
   enzyme: beta-carotene 9,10-cleavage dioxygenase [Arabidopsis thaliana], encoded by CCD7 (AT2G44990); evidence: PMID 22422982, 15268852, 15342640. Note: The CCD7 gene is one of nine Arabidopsis thaliana genes that encode carotenoid dioxygenases. The gene encodes a 9-cis-β-carotene 9',10'-cleavage dioxygenase that cleaves 9-cis-β-carotene between positions 10' and 9', an early reaction in the pathway leading to production of strigolactones. As typical to genes involved in this pathway, mutants in CCD7 display a dramatic increase in lateral branching. In an earlier work the protein was expressed in carotenoid-accumulating strains of Escherichia coli and tested in vitro with several of the most common plant carotenoids. It was reported that the recombinant protein catalyzes the specific 9'-10' cleavage of all-trans-β-carotene, producing all-trans-10'-apo-β-carotenal. However, later work showed that the actual substrate for the enzyme is 9-cis-β-carotene. In that work, all other β-carotene isomers, including all-trans-, 13-cis-, and 15-cis-β-carotene, were not converted. Those results were reproduced using enzymes from Arabidopsis thaliana, Oryza sativa Japonica Group and Pisum sativum.
2. all-trans-10'-apo-β-carotenal + dioxygen => β-ionone + 4,9-dimethyldodeca-2,4,6,8,10-pentaene-1,12-dial (EC 1.13.11.71)
   no enzyme is linked to this step in the database
3. all-trans-10'-apo-β-carotenal + dioxygen => 13-apo-β-carotenone + (2E,4E,6E)-4-methylocta-2,4,6-trienedial (EC 1.13.11.70)
   enzyme: beta-apo-10'-carotenal cleavage dioxygenase [Arabidopsis thaliana], encoded by MAX4 (AT4G32810); evidence: PMID 22422982, 15342640. Note: The CCD8 gene is one of nine Arabidopsis thaliana genes that encode carotenoid dioxygenases. The gene encodes a 9-cis-10'-apo-β-carotenal cleavage dioxygenase, an enzyme that catalyzes a complex oxigenation/rearrangement of 9-cis-10'-apo-β-carotenal, generating carlactone, an intermediate leading to production of strigolactones. As typical to genes involved in this pathway, mutants in CCD8 display a dramatic increase in lateral branching [PMID 12815068]. In an earlier work the protein was co-expressed with CCD7 in carotenoid-accumulating strains of Escherichia coli. It was found that the recombinant protein catalyzed the cleavage of all-trans-10'-apo-β-carotenal (produced by CCD7) to 13-apo-β-carotenone and a C9 dialdehyde. However, later work has shown that the in vivo substrate of the enzyme is 9-cis-10'-apo-β-carotenal, and that CCD8 alone is sufficient for conversion of this compound into a strigolactone-like compound. It was also shown that the reaction with 9-cis-10'-apo-β-carotenal is 10-fold faster than that with all-trans-10'-apo-β-carotenal.
   follows step 1
4. all-trans-lycopene + 2 dioxygen => 4,9-dimethyldodeca-2,4,6,8,10-pentaene-1,12-dial + 2 pseudoionone
   enzyme: lycopene dioxygenase [Oryza sativa], encoded by CCD1; evidence: PMID 19120446. Note: The rice CCD1, like the Arabidopsis CCD1, cleaves both linear (i.e. lycopene) and cyclic (i.e. zeaxanthin) carotenoids at the 9,10 and 9',10' positions. In addition, the rice CCD1 also cleaves 5',6' and 7',8' double bonds in combination with cleavage at the 9,10 double bond. With one molecule of lycopene (C40), the rice CCD1 cleavage could lead to the formation of: 1) one molecule of a C14 dialdehyde and two molecules of a C13 ketone (a 9,10/9',10' cleavage), or 2) one molecule of a C17 dialdehyde, one molecule of a C13 ketone, and one molecule of a C10 aldehyde (a 9,10/7',8' cleavage), or 3) one molecule of a C19 dialdehyde, one molecule of a C13 ketone, and one molecule of a C8 ketone (a 9,10/5',6' cleavage)
5. all-trans-lycopene + 2 dioxygen => 8',10-diapocarotene-8',10-dial + pseudoionone + geranial
   enzyme: lycopene dioxygenase [Oryza sativa], encoded by CCD1; evidence: PMID 19120446. Note: The rice CCD1, like the Arabidopsis CCD1, cleaves both linear (i.e. lycopene) and cyclic (i.e. zeaxanthin) carotenoids at the 9,10 and 9',10' positions. In addition, the rice CCD1 also cleaves 5',6' and 7',8' double bonds in combination with cleavage at the 9,10 double bond. With one molecule of lycopene (C40), the rice CCD1 cleavage could lead to the formation of: 1) one molecule of a C14 dialdehyde and two molecules of a C13 ketone (a 9,10/9',10' cleavage), or 2) one molecule of a C17 dialdehyde, one molecule of a C13 ketone, and one molecule of a C10 aldehyde (a 9,10/7',8' cleavage), or 3) one molecule of a C19 dialdehyde, one molecule of a C13 ketone, and one molecule of a C8 ketone (a 9,10/5',6' cleavage)
6. all-trans-lycopene + 2 dioxygen => pseudoionone + 10',6-diapocarotene-10',6-dial + sulcatone
   enzyme: lycopene dioxygenase [Oryza sativa], encoded by CCD1; evidence: PMID 19120446. Note: The rice CCD1, like the Arabidopsis CCD1, cleaves both linear (i.e. lycopene) and cyclic (i.e. zeaxanthin) carotenoids at the 9,10 and 9',10' positions. In addition, the rice CCD1 also cleaves 5',6' and 7',8' double bonds in combination with cleavage at the 9,10 double bond. With one molecule of lycopene (C40), the rice CCD1 cleavage could lead to the formation of: 1) one molecule of a C14 dialdehyde and two molecules of a C13 ketone (a 9,10/9',10' cleavage), or 2) one molecule of a C17 dialdehyde, one molecule of a C13 ketone, and one molecule of a C10 aldehyde (a 9,10/7',8' cleavage), or 3) one molecule of a C19 dialdehyde, one molecule of a C13 ketone, and one molecule of a C8 ketone (a 9,10/5',6' cleavage)
7. zeaxanthin + 2 dioxygen => crocetin dialdehyde + 2 3β-hydroxy-β-cyclocitral (EC 1.13.11.84)
   enzyme: zeaxanthin cleavage dioxygenase [Crocus sativus], encoded by ZCO; located in plastid; evidence: PMID 12509521. Note: A gene with sequence similarity with carotenoid cleavage dioxygenases was isolated from a Crocus sativus style branches cDNA library. The gene was expressed in a zeaxanthin-producing E. coli strain (JM109), where it was shown to convert zeaxanthin into crocetin dialdehyde. The protein was shown by immunodetection to localize in plastids.
8. all-trans-lycopene + 2 dioxygen => 2 sulcatone + bixin aldehyde (EC 1.13.12)
   enzyme: lycopene cleavage oxygenase [Bixa orellana], encoded by LCO; evidence: PMID 12829782. Note: The cDNA encoding the Bixa orellana lycopene cleavage oxygenase gene was first identified by RT-PCR using primers derived from the two peptide sequences of saffron zeaxanthin cleavage (di)oxygenase (ZCD). The full-length cDNA was then expressed in E. coli and purified to confirm its enzymatic activity: the gene product was tested for its ability to catalyze the oxidative cleavage of all-trans-lycopene, β-carotene and zeaxanthin. Of the three substrates tested, only lycopene resulted in the formation of bixin aldehyde.
9. violaxanthin + 2 dioxygen => 2 5,6-epoxy-3-hydroxy-9-apo-β-caroten-9-one + 4,9-dimethyldodeca-2,4,6,8,10-pentaene-1,12-dial (EC 1.13.11.71)
   enzyme: violaxanthin dioxygenase [Arabidopsis thaliana], encoded by CCD1 (AT3G63520); evidence: PMID 16459333, 11316814. Note: The Arabidopsis thaliana gene CCD1 encodes a protein which was shown through heterologous expression in E. coli to have 9-cis-epoxy-carotenoid dioxygenase (NCED) activity. The enzyme has a wide spectrum of substrates, including β-carotene, lutein, zeaxanthin, and all-trans-violaxanthin. When those compounds are used as substrates, the major reaction product detected is 4,9-dimethyldodeca-2,4,6,8,10-pentaene-1,12-dial. The enzyme did not cleave as efficiently carotenoids containing 9-cis-double or allenic bonds.
10. zeaxanthin + 2 dioxygen => 2 3-hydroxy-β-ionone + 4,9-dimethyldodeca-2,4,6,8,10-pentaene-1,12-dial (EC 1.13.11.71)
   enzyme: zeaxanthin dioxygenase [Oryza sativa], encoded by CCD1; evidence: PMID 19120446. Note: The rice CCD1, like the Arabidopsis CCD1, cleaves both linear (i.e. lycopene) and cyclic (i.e. zeaxanthin) carotenoids at the 9,10 and 9',10' positions. In addition, the rice CCD1 also cleaves 5',6' and 7',8' double bonds in combination with cleavage at the 9,10 double bond. With one molecule of lycopene (C40), the rice CCD1 cleavage could lead to the formation of: 1) one molecule of a C14 dialdehyde and two molecules of a C13 ketone (a 9,10/9',10' cleavage), or 2) one molecule of a C17 dialdehyde, one molecule of a C13 ketone, and one molecule of a C10 aldehyde (a 9,10/7',8' cleavage), or 3) one molecule of a C19 dialdehyde, one molecule of a C13 ketone, and one molecule of a C8 ketone (a 9,10/5',6' cleavage)
   enzyme: zeaxanthin dioxygenase [Arabidopsis thaliana], encoded by CCD1 (AT3G63520); evidence: PMID 16459333, 11316814. Note: The Arabidopsis thaliana gene CCD1 encodes a protein which was shown through heterologous expression in E. coli to have 9-cis-epoxy-carotenoid dioxygenase (NCED) activity. The enzyme has a wide spectrum of substrates, including β-carotene, lutein, zeaxanthin, and all-trans-violaxanthin. When those compounds are used as substrates, the major reaction product detected is 4,9-dimethyldodeca-2,4,6,8,10-pentaene-1,12-dial. The enzyme did not cleave as efficiently carotenoids containing 9-cis-double or allenic bonds.
11. lutein + 2 dioxygen => 3-hydroxy-β-ionone + 3-hydroxy-9-apo-δ-caroten-9-one + 4,9-dimethyldodeca-2,4,6,8,10-pentaene-1,12-dial (EC 1.13.11.71)
   enzyme: lutein dioxygenase [Arabidopsis thaliana], encoded by CCD1 (AT3G63520); evidence: PMID 16459333, 11316814. Note: The Arabidopsis thaliana gene CCD1 encodes a protein which was shown through heterologous expression in E. coli to have 9-cis-epoxy-carotenoid dioxygenase (NCED) activity. The enzyme has a wide spectrum of substrates, including β-carotene, lutein, zeaxanthin, and all-trans-violaxanthin. When those compounds are used as substrates, the major reaction product detected is 4,9-dimethyldodeca-2,4,6,8,10-pentaene-1,12-dial. The enzyme did not cleave as efficiently carotenoids containing 9-cis-double or allenic bonds.

Genes (5): CCD7, MAX4, CCD1, ZCO, LCO
